The acetate pathway is responsible for the synthesis of primary and secondary metabolites including fatty acids, polyketides and non-ribosomal peptides
Prymnesins: Toxic Metabolites of the Golden Alga, Prymnesium parvum Carter (Haptophyta). Schonna R. Manning, et al. Mar Drugs. 2010;8(3):678-704. PMC2857367, F4

The acetate pathway is responsible for the synthesis of primary and secondary metabolites including fatty acids, polyketides and non-ribosomal peptides. Adapted from Mann [], with permission from Oxford University Press.
